References for The 4 TMS YbhQ (YbhQ) Family (TC 9.B.15)
=======================================================

Daley, D.O., M. Rapp, E. Granseth, K. Melen, D. Drew, and G. von Heijne. (2005). Global topology analysis of the Escherichia coli inner membrane proteome. Science 308: 1321-1323.